MNXR120711: reaction in the MetaNetX namespace

Reaction: thiocoraline dithiol (MNXM165179) + O2 (MNXM735438) = Thiocoraline (MNXM726809) + H2O2 (MNXM732620)
Mass and charge balanced.
Compounds:
- thiocoraline dithiol (MNXM165179; metacycM:CPD-18558), C48H58N10O12S6, charge 0, SMILES CSC[C@@H]1C(=O)SC[C@H](NC(=O)C2=C(O)C=C3C=CC=CC3=N2)C(=O)NCC(=O)N(C)[C@H](CS)C(=O)N(C)[C@H](CSC)C(=O)SC[C@H](NC(=O)C2=C(O)C=C3C=CC=CC3=N2)C(=O)NCC(=O)N(C)[C@H](CS)C(=O)N1C
- O2 (MNXM735438; chebi:15379), O2, charge 0, SMILES O=O
- Thiocoraline (MNXM726809; chebi:69052), C48H56N10O12S6, charge 0, SMILES CSC[C@@H]1C(=O)SC[C@H](NC(=O)C2=C(O)C=C3C=CC=CC3=N2)C(=O)NCC(=O)N(C)[C@@H]2CSSC[C@H](C(=O)N1C)N(C)C(=O)CNC(=O)[C@@H](NC(=O)C1=C(O)C=C3C=CC=CC3=N1)CSC(=O)[C@@H](CSC)N(C)C2=O
- H2O2 (MNXM732620; chebi:16240), H2O2, charge 0, SMILES [H]OO[H]
EC numbers: 1.8.3

The same reaction in each source database:
- MetaCyc RXN-17169: thiocoraline dithiol + dioxygen => thiocoraline + hydrogen peroxide
- ModelSEED rxn45971: O2 + thiocoraline dithiol = H2O2 + thiocoraline
